Reaction: S-Adenosyl-L-methionine + (R)-Protosinomenine <-> S-Adenosyl-L-homocysteine + Laudanine (SABIO-RK)
MetaNetX Reaction: MNXR131460

Papaver somniferum: Methyltransferases (EC 2.1.1), 7OMT (Q6WUC2). Source: (R,S)-Reticuline 7-O-methyltransferase and (R,S)-norcoclaurine 6-O-methyltransferase of Papaver somniferum - cDNA cloning and characterization of methyl transfer enzymes of alkaloid biosynthesis in opium poppy (PMID 14675446).
  S-Adenosyl-L-methionine + (R)-Protosinomenine => S-Adenosyl-L-homocysteine + Laudanine; recombinant; pH 8, 35 °C; concentration(S-Adenosyl-L-methionine) 0 to 0.0004 M, Km((R)-Protosinomenine) 1.6e-05 M, Vmax 2e-12 mol/s, kcat/Km((R)-Protosinomenine) 1700 M^-1 s^-1, Km(S-Adenosyl-L-methionine) 0.00032 M, kcat 0.03 s^-1, concentration((R)-Protosinomenine) 0 to 0.0004 M